Pathway: dUMP biosynthesis
Organism: Cronobacter sakazakii (strain ATCC BAA-894) (Enterobacter sakazakii)

Class: Pyrimidine metabolism

Sub-pathway: dUMP from dCTP (dUTP route)
Step 1 of 2: dCTP deaminase, gene dcd (ESA_01153), UniProt A7MHG9, EC 3.5.4.13
  dCTP + H2O + H(+) = dUTP + NH4(+) [RHEA:22680]
  Function: Catalyzes the deamination of dCTP to dUTP.
  Evidence for the pathway: by sequence model
Step 2 of 2: Deoxyuridine 5'-triphosphate nucleotidohydrolase, gene dut (ESA_04092), UniProt A7MQ93, EC 3.6.1.23
  dUTP + H2O = dUMP + diphosphate + H(+) [RHEA:10248]
  Cofactors: Mg(2+)
  Function: This enzyme is involved in nucleotide metabolism: it produces dUMP, the immediate precursor of thymidine nucleotides and it decreases the intracellular concentration of dUTP so that uracil cannot be incorporated into DNA.
  Evidence for the pathway: by sequence model
